Type: small molecule
Organism: Homo sapiens

Targets:
[this small molecule] up-regulates the quantity of phosphonatoenolpyruvate (small molecule) as its precursor. PMID 29767008

Regulator: 2-phosphonato-D-glycerate(3-)
Identifier: CHEBI:58289